# UPF0167 protein CbrC (cbrC, b3717, UniProt P31469)

Organism: Escherichia coli K-12 MG1655
General function: bacteriocin immunity

## Gene Ontology
Function: bacteriocin immunity